Target: TMEM52B
Organism: Homo sapiens
Identifier: Q4KMG9
Protein name: Transmembrane protein 52B

Regulation collected from pathway and interaction resources:
- FOXP3 (Forkhead box protein P3) regulates transcription of TMEM52B [HTRIdb; PMID 20554955]

Intercellular roles and location: receptor, transmembrane, transmembrane predicted